Pathway: glucosylglycerol biosynthesis
Organism: Pseudomonas anguilliseptica

Class: Glycan metabolism

Member: Glucosylglycerol-phosphate synthase, gene ggpS, UniProt Q93JY3, EC 2.4.1.213
  ADP-alpha-D-glucose + sn-glycerol 3-phosphate = 2-O-(alpha-D-glucopyranosyl)-sn-glycerol 3-phosphate + ADP + H(+) [RHEA:12881]
